# Co-Trimoxazole (BAN)
KEGG drug D00285
Also called: Sulfamethoxazole and trimethoprim; Bactrim (TN); Septra (TN)

Properties:
  Formula: C14H18N4O3. C10H11N3O3S
  Exact mass: 543.1900
  Mol weight: 543.60
  Component: Sulfamethoxazole, Trimethoprim

Efficacy:
  Antibacterial

Diseases:
  Shigellosis
  Pneumocystis jiroveci pneumonia

Interactions:
  CYP inhibition: CYP2C8, CYP2C9
  Transporter inhibition: SLC22A2

Class:
  Metabolizing enzyme inhibitor
  DG01641  CYP2C8 inhibitor
  DG01643  CYP2C9 inhibitor
  Transporter inhibitor
  DG02863  SLC22A2 inhibitor

Products:
  SULFAMETH/TRIMETH-DS (Direct_Rx), SULFAMETHOX-TMP DS (PharmPak), SULFAMETHOXAZOLE AND TRIMETHOPRIM (A-S Medication Solutions), SULFAMETHOXAZOLE AND TRIMETHOPRIM (A-S Medication Solutions), SULFAMETHOXAZOLE AND TRIMETHOPRIM (A-S Medication Solutions), SULFAMETHOXAZOLE AND TRIMETHOPRIM (A-S Medication Solutions), SULFAMETHOXAZOLE AND TRIMETHOPRIM (A-S Medication Solutions), SULFAMETHOXAZOLE AND TRIMETHOPRIM (A-S Medication Solutions), SULFAMETHOXAZOLE AND TRIMETHOPRIM (A-S Medication Solutions), SULFAMETHOXAZOLE AND TRIMETHOPRIM (A-S Medication Solutions), SULFAMETHOXAZOLE AND TRIMETHOPRIM (A-S Medication Solutions), SULFAMETHOXAZOLE AND TRIMETHOPRIM (A-S Medication Solutions), SULFAMETHOXAZOLE AND TRIMETHOPRIM (A-S Medication Solutions), SULFAMETHOXAZOLE AND TRIMETHOPRIM (A-S Medication Solutions), SULFAMETHOXAZOLE AND TRIMETHOPRIM (A-S Medication Solutions), SULFAMETHOXAZOLE AND TRIMETHOPRIM (A-S Medication Solutions), SULFAMETHOXAZOLE AND TRIMETHOPRIM (A-S Medication Solutions), SULFAMETHOXAZOLE AND TRIMETHOPRIM (A-S Medication Solutions), SULFAMETHOXAZOLE AND TRIMETHOPRIM (A-S Medication Solutions), SULFAMETHOXAZOLE AND TRIMETHOPRIM (A-S Medication Solutions), SULFAMETHOXAZOLE AND TRIMETHOPRIM (ANI Pharmaceuticals), SULFAMETHOXAZOLE AND TRIMETHOPRIM (ATLANTIC BIOLOGICALS CORP.), SULFAMETHOXAZOLE AND TRIMETHOPRIM (Advanced Rx Pharmacy of Tennessee), SULFAMETHOXAZOLE AND TRIMETHOPRIM (Advanced Rx Pharmacy of Tennessee), SULFAMETHOXAZOLE AND TRIMETHOPRIM (Advanced Rx Pharmacy of Tennessee), SULFAMETHOXAZOLE AND TRIMETHOPRIM (American Health Packaging), SULFAMETHOXAZOLE AND TRIMETHOPRIM (American Health Packaging), SULFAMETHOXAZOLE AND TRIMETHOPRIM (Amneal Pharmaceuticals LLC), SULFAMETHOXAZOLE AND TRIMETHOPRIM (Amneal Pharmaceuticals of New York LLC), SULFAMETHOXAZOLE AND TRIMETHOPRIM (Asclemed USA), SULFAMETHOXAZOLE AND TRIMETHOPRIM (Aurobindo Pharma Limited), SULFAMETHOXAZOLE AND TRIMETHOPRIM (Aurobindo Pharma Limited), SULFAMETHOXAZOLE AND TRIMETHOPRIM (AvKARE), SULFAMETHOXAZOLE AND TRIMETHOPRIM (AvPAK), SULFAMETHOXAZOLE AND TRIMETHOPRIM (Bryant Ranch Prepack), SULFAMETHOXAZOLE AND TRIMETHOPRIM (Bryant Ranch Prepack), SULFAMETHOXAZOLE AND TRIMETHOPRIM (Cardinal Health 107), SULFAMETHOXAZOLE AND TRIMETHOPRIM (Cardinal Health 107), SULFAMETHOXAZOLE AND TRIMETHOPRIM (Chartwell Governmental & Specialty RX), SULFAMETHOXAZOLE AND TRIMETHOPRIM (Chartwell RX), SULFAMETHOXAZOLE AND TRIMETHOPRIM (Chartwell RX), SULFAMETHOXAZOLE AND TRIMETHOPRIM (Coupler LLC), SULFAMETHOXAZOLE AND TRIMETHOPRIM (Cronus Pharma LLC), SULFAMETHOXAZOLE AND TRIMETHOPRIM (Denton Pharma), SULFAMETHOXAZOLE AND TRIMETHOPRIM (Golden State Medical Supply), SULFAMETHOXAZOLE AND TRIMETHOPRIM (Kesin Pharma), SULFAMETHOXAZOLE AND TRIMETHOPRIM (Major Pharmaceuticals), SULFAMETHOXAZOLE AND TRIMETHOPRIM (NCS HealthCare of KY), SULFAMETHOXAZOLE AND TRIMETHOPRIM (Northwind Health Company), SULFAMETHOXAZOLE AND TRIMETHOPRIM (Northwind Health Company), SULFAMETHOXAZOLE AND TRIMETHOPRIM (Northwind Health Company), SULFAMETHOXAZOLE AND TRIMETHOPRIM (NuCare Pharmaceuticals), SULFAMETHOXAZOLE AND TRIMETHOPRIM (NuCare Pharmaceuticals), SULFAMETHOXAZOLE AND TRIMETHOPRIM (NuCare Pharmaceuticals), SULFAMETHOXAZOLE AND TRIMETHOPRIM (NuCare Pharmaceuticals), SULFAMETHOXAZOLE AND TRIMETHOPRIM (NuCare Pharmaceuticals), SULFAMETHOXAZOLE AND TRIMETHOPRIM (PD-Rx Pharmaceuticals), SULFAMETHOXAZOLE AND TRIMETHOPRIM (PD-Rx Pharmaceuticals), SULFAMETHOXAZOLE AND TRIMETHOPRIM (Pharmasource Meds), SULFAMETHOXAZOLE AND TRIMETHOPRIM (Prasco Laboratories), SULFAMETHOXAZOLE AND TRIMETHOPRIM (Preferred Pharmaceuticals), SULFAMETHOXAZOLE AND TRIMETHOPRIM (Preferred Pharmaceuticals), SULFAMETHOXAZOLE AND TRIMETHOPRIM (Proficient Rx LP), SULFAMETHOXAZOLE AND TRIMETHOPRIM (Proficient Rx LP), SULFAMETHOXAZOLE AND TRIMETHOPRIM (Proficient Rx LP), SULFAMETHOXAZOLE AND TRIMETHOPRIM (Proficient Rx LP), SULFAMETHOXAZOLE AND TRIMETHOPRIM (QPharma), SULFAMETHOXAZOLE AND TRIMETHOPRIM (Quality Care Products LLC), SULFAMETHOXAZOLE AND TRIMETHOPRIM (REMEDYREPACK), SULFAMETHOXAZOLE AND TRIMETHOPRIM (REMEDYREPACK), SULFAMETHOXAZOLE AND TRIMETHOPRIM (REMEDYREPACK), SULFAMETHOXAZOLE AND TRIMETHOPRIM (REMEDYREPACK), SULFAMETHOXAZOLE AND TRIMETHOPRIM (Rising Pharma Holdings), SULFAMETHOXAZOLE AND TRIMETHOPRIM (Somerset Therapeutics), SULFAMETHOXAZOLE AND TRIMETHOPRIM (Sportpharm LLC), SULFAMETHOXAZOLE AND TRIMETHOPRIM (St. Mary's Medical Park Pharmacy), SULFAMETHOXAZOLE AND TRIMETHOPRIM (Sun Pharmaceutical Industries), SULFAMETHOXAZOLE AND TRIMETHOPRIM (Teva Parenteral Medicines), SULFAMETHOXAZOLE AND TRIMETHOPRIM (Teva Parenteral Medicines), SULFAMETHOXAZOLE AND TRIMETHOPRIM (Teva Parenteral Medicines), SULFAMETHOXAZOLE AND TRIMETHOPRIM (VERITYRX), SULFAMETHOXAZOLE AND TRIMETHOPRIM (Vista Pharmaceuticals)

Classification:
  Anatomical Therapeutic Chemical (ATC) classification > J ANTIINFECTIVES FOR SYSTEMIC USE > J01 ANTIBACTERIALS FOR SYSTEMIC USE > J01E SULFONAMIDES AND TRIMETHOPRIM > J01EE Combinations of sulfonamides and trimethoprim, incl. derivatives > J01EE01 Sulfamethoxazole and trimethoprim
  USP drug classification > Antibacterials > Antibacterials, Other > Sulfamethoxazole/ Trimethoprim
  Therapeutic category of drugs in Japan > 6  Agents against pathologic organisms and parasites > 62  Chemotherapeutics > 629  Miscellaneous > 6290  Miscellaneous
  Therapeutic category of drugs in Japan > 6  Agents against pathologic organisms and parasites > 64  Parasitics (systemic) > 641  Antiprotozoans > 6419  Others
  Drug groups > Metabolizing enzyme inhibitor > DG01641  CYP2C8 inhibitor
  Drug groups > Metabolizing enzyme inhibitor > DG01643  CYP2C9 inhibitor
  Drug groups > Transporter inhibitor > DG02863  SLC22A2 inhibitor
  Antimicrobials > Antibacterials > Folic acid biosynthesis inhibitor > Intermediate-acting sulfonamide
  Antimicrobials abbreviations > Antibacterials > Folic acid biosynthesis inhibitor > Intermediate-acting sulfonamide
  Drug metabolizing enzymes and transporters [br08309.html] > Drug metabolizing enzymes
  Drug metabolizing enzymes and transporters [br08309.html] > Drug transporters
  Pharmacogenomic biomarkers [br08341.html] > Polymorphisms and mutations affecting drug response

Comment:
  Sulfamethoxazole is an inhibitor of CYP2C9.
  Trimethoprim is an inhibitor of CYP2C8 as well as OCT2 transporter.
  Therapeutic category: 6290 6419
  ATC code: J01EE01
  Product: D00285<JP/US>

Cross-references:
  CAS: 8064-90-2
  PubChem: 7847351
  ChEBI: 3770
  LigandBox: D00285
  J-GLOBAL: J410.873F
